MNXR162708: SMSg 18 1 16 0 pchol 16 0 18 1

Reaction: N-(hexadecanoyl)-sphing-4-enine + Phosphatidyl choline(plasmodium,C16:0,C18:1) = Diacylglycerol(plasmodium,C16:0,C18:1) + N-(hexadecanoyl)-sphing-4-enine-1-phosphocholine
Not balanced or not checked.
Compounds:
- N-(hexadecanoyl)-sphing-4-enine (MNXM1092732; biggM:crm_pf_18_1_16_0)
- Phosphatidyl choline(plasmodium,C16:0,C18:1) (MNXM1093827; biggM:pchol_pf_16_0_18_1)
- Diacylglycerol(plasmodium,C16:0,C18:1) (MNXM1092765; biggM:dag_pf_16_0_18_1)
- N-(hexadecanoyl)-sphing-4-enine-1-phosphocholine (MNXM1094128; biggM:sphymyln_pf_18_1_16_0)

The same reaction in each source database:
- BiGG SMSg_18_1_16_0_pchol_16_0_18_1 (SMSg 18 1 16 0 pchol 16 0 18 1): N-(hexadecanoyl)-sphing-4-enine-1-phosphocholine + Diacylglycerol(plasmodium,C16:0,C18:1) = N-(hexadecanoyl)-sphing-4-enine + Phosphatidyl choline(plasmodium,C16:0,C18:1)
